Organism: Homo sapiens
Source: PhosphoSitePlus regulatory sites

Modified sites with a known effect (1):
- S334 phosphorylation: QSPPMASsPIQPRKG | function: molecular association, regulation | process: cell cycle regulation | protein binding: PLK1 (induced) | note: centrosome seperation | PMID 30318703

Protein: FBF1 (Fas binding factor 1)
UniProt: Q8TES7
